# Nicotinate
KEGG compound C00253
Also called: Nicotinic acid; Niacin; 3-Pyridinecarboxylic acid

Properties
* Formula: C6H5NO2
* Exact mass: 123.0320
* Mol weight: 123.11

Reactions
* NADP+ + Nicotinate <=> Nicotinamide + Nicotinic acid adenine dinucleotide phosphate (R00119, EC 2.4.99.20)
* Nicotinamide + H2O <=> Nicotinate + Ammonia (R01268, EC 3.5.1.19)
* Nicotinate + NADP+ + H2O <=> 6-Hydroxynicotinate + NADPH + H+ (R01720, EC 1.17.1.5)
* S-Adenosyl-L-methionine + Nicotinate <=> S-Adenosyl-L-homocysteine + N-Methylnicotinate (R01721, EC 2.1.1.7)
* UDP-glucose + Nicotinate <=> UDP + N-Glucosylnicotinate (R01722, EC 2.4.1.196)
* Nicotinate + Glycine + ATP <=> Nicotinurate + AMP + Diphosphate (R01723)
* Nicotinate D-ribonucleotide + Diphosphate + ADP + Orthophosphate <=> Nicotinate + 5-Phospho-alpha-D-ribose 1-diphosphate + ATP + H2O + H+ (R01724, EC 6.3.4.21)
* Nicotinate D-ribonucleoside + Orthophosphate <=> Nicotinate + alpha-D-Ribose 1-phosphate + H+ (R02295, EC 2.4.2.1)
* Nicotine + CO2 + H+ <=> 1-Methylpyrrolinium + Nicotinate (R02861)
* Nicotinate D-ribonucleotide + Dimethylbenzimidazole <=> Nicotinate + N1-(5-Phospho-alpha-D-ribosyl)-5,6-dimethylbenzimidazole + H+ (R04148, EC 2.4.2.21)
* Anabasine + CO2 <=> Piperideine + Nicotinate (R05128)
* Nicotinate + 3,6-Dihydropyridine <=> Anatabine + CO2 (R06779)
* Nicotinate <=> 3,6-Dihydronicotinic acid (R08426)
* Nicotinate + H2O + 2 Ferricytochrome <=> 6-Hydroxynicotinate + 2 Ferrocytochrome + 2 H+ (R09473, EC 1.17.2.1)
* Nicotinate D-ribonucleoside + H2O <=> Nicotinate + D-Ribose (R10046, EC 3.2.2.3)
* Nicotinate D-ribonucleotide + Phenol <=> Nicotinate + Phenyl 5-phospho-alpha-D-ribofuranoside + H+ (R10608, EC 2.4.2.55)
* 2'-Phospho-cyclic ADP-ribose + Nicotinate + H+ <=> Nicotinic acid adenine dinucleotide phosphate (R10632, EC 2.4.99.20)
* S-Adenosyl-L-methionine + Nicotinate <=> S-Adenosyl-L-homocysteine + Methyl nicotinate (R13500, EC 2.1.1.401)

Pathways
* Nicotinate and nicotinamide metabolism (map00760)
* Tropane, piperidine and pyridine alkaloid biosynthesis (map00960)
* Biosynthesis of plant secondary metabolites (map01060)
* Biosynthesis of alkaloids derived from ornithine, lysine and nicotinic acid (map01064)
* Metabolic pathways (map01100)
* Biosynthesis of secondary metabolites (map01110)
* Microbial metabolism in diverse environments (map01120)
* Biosynthesis of cofactors (map01240)
* Pertussis (map05133)

Modules
* Nicotinate degradation, nicotinate => fumarate (M00622)

Classification
* Compounds with biological roles > Vitamins and cofactors > Vitamins > Water-soluble vitamins
* Phytochemical compounds > Alkaloids > Alkaloids derived from nicotinic acid > Pyridine alkaloids

Comment
* Same as: D00049

Cross-references
* CAS: 59-67-6
* PubChem: 3552
* ChEBI: 15940 32544
* KNApSAcK: C00000208
* PDB-CCD: NIO[PDBj]
* J-GLOBAL: J2.809F
